Schematic diagram of the mechanism for the present work
Systematic bioinformatics analysis identifies shikonin as a novel mTOR pathway inhibitor in triple-negative breast cancer progression. Wenna Liu, et al. Front Pharmacol. 2025;16(NA). PMC12425992, F7

The schematic diagram of the mechanism for the present work. Shikonin acts both in the nucleus and cytoplasm to downregulate specific genes and inhibit the mTOR pathway, thereby inhibiting the malignant progression of TNBC. In detail, shikonin downregulates the expression of MTOR and CCND1 genes in the nucleus; meanwhile, shikonin downregulates the mRNA expression of MTOR and CCND1, inhibits the activity of mTOR protein through hydrophobic bond and π–π bond binding, thereby inhibiting the activity of mTOR pathway, blocking the cell cycle, and inhibiting the malignant progression of TNBC in the cytoplasm
